Reaction: (R)-carnitine + (13Z)-eicosenoyl-CoA = CoA + Eicosenoylcarnitine(7)
Mass and charge balanced.
Compounds:
- (R)-carnitine (MNXM1105737; chebi:16347), C7H15NO3, charge 0, SMILES C[N+](C)(C)C[C@H](O)CC(=O)[O-]
- (13Z)-eicosenoyl-CoA (MNXM146661; chebi:76563), C41H68N7O17P3S, charge -4, SMILES CCCCCC/C=C\CCCCCCCCCCCC(=O)SCCNC(=O)CCNC(=O)[C@H](O)C(C)(C)COP(=O)([O-])OP(=O)([O-])OC[C@H]1O[C@@H](N2C=NC3=C2N=CN=C3N)[C@H](O)[C@@H]1OP(=O)([O-])[O-]
- CoA (MNXM727276; chebi:57287), C21H32N7O16P3S, charge -4, SMILES CC(C)(COP(=O)([O-])OP(=O)([O-])OC[C@H]1O[C@@H](N2C=NC3=C2N=CN=C3N)[C@H](O)[C@@H]1OP(=O)([O-])[O-])[C@@H](O)C(=O)NCCC(=O)NCCS
- Eicosenoylcarnitine(7) (MNXM744577; biggM:M01776), C27H51NO4, charge 0, SMILES CCCCCCCCCCCC/C=C\CCCCCC(=O)OC(CC(=O)[O-])C[N+](C)(C)C

The same reaction in each source database:
- BiGG: Coenzyme A + Eicosenoylcarnitine(7) = L-Carnitine + 13Z-Eicosenoyl Coenzyme A

Names: Carnitine O-Palmitoyltransferase; Carnitine O-Acetyltransferase

Source identifiers: BiGG HMR_2681, BiGG HMR_2683
MetaNetX MNXR158564
